Snip1 (MGI:MGI:2156003)
Organism: Mus musculus
Type: Gene Ontology causal activity model

Annotated activities:
- Snip1 has transcription regulator inhibitor activity; occurs in nucleus; part of negative regulation of canonical NF-kappaB signal transduction [direct assay: PMID 11567019]